CDC14B
Type: protein
Organism: Homo sapiens
Identifier: O60729
Protein name: Dual specificity protein phosphatase CDC14B

Targets:
1. CDC14B up-regulates APC by dephosphorylation; target in GSK3B/Axin/APC. PMID 18662541
2. CDC14B up-regulates CDCA3 by dephosphorylation. PMID 18662541
3. CDC14B up-regulates the activity of CDH1 by dephosphorylation. PMID 18662541
4. CDC14B up-regulates GSK3B/Axin/APC (complex) by dephosphorylation. PMID 18662541
5. CDC14B up-regulates the activity of TAF1C by dephosphorylation. PMID 26023773
6. CDC14B destabilizes KMT5A by dephosphorylation at Ser100. PMID 20966048
7. CDC14B down-regulates MAPK6 by dephosphorylation at Ser688, Ser684, Ser705, Thr698. PMID 20236090
8. CDC14B destabilizes MAPK6 by dephosphorylation at Ser688, Thr698, Ser705, Ser684. PMID 20236090
9. CDC14B destabilizes SKP2 by dephosphorylation at Ser64. PMID 18239684
10. CDC14B down-regulates the activity of TP53 by dephosphorylation at Ser315. PMID 10644693
11. CDC14B destabilizes USP9X by dephosphorylation at Ser2547. PMID 32152317
12. CDC14B acts, with unknown effect, on SIRT2 by dephosphorylation at Ser368. PMID 17488717